Pathway figure: Relative transcript levels for genes from carbon central metabolism for PB12 (first value) and PB13 (second value), as compared to JM101
Paper: Metabolic transcription analysis of engineered Escherichia coli strains that overproduce L-phenylalanine. José Luis Báez-Viveros, et al. Microb Cell Fact. 2007;6:30-30. PMC2089068, F3
Automatic matches of the figure's words to Homo sapiens gene names (unchecked): GALP, RPE, EDA, MAL, SDHA, SDHB, SDHC, CIT

Caption: Relative transcript levels for genes from carbon central metabolism for PB12 (first value) and PB13 (second value), as compared to JM101. Metabolic network showing the relative gene transcription levels of genes related to the carbon central metabolism, fermentative pathways and the connection with the common aromatic amino acid pathway. Most relevant transcriptional responses in host strains without plasmids are shown: PB12 (first value), PB13 (second value) as compared to JM101. According to the significance criterion, only those relative gene transcription values ≥ 2 (up-regulation, data in red) or ≤ 0.5 (down-regulation, data in blue), as compared to JM101 reference strain, are shown. The relative gene transcription value for JM101 is always equal to 1 and for that reason was omitted. No significant values were written in black. Metabolites abbreviations: GLC, glucose; G6P, glucose-6-phosphate; F6P, fructose-6-phosphate; PBP, fructose-1,6-biphosphate; DHAP, dihydroxyacetone phosphate; GAP, glyceraldehyde 3-phosphate; 1,3-BGP, 1,3-biphosphoglycerate; 3PG, 3-phosphoglycerate; 2PG, 2-phophoglycerate; PEP, phosphoenolpyruvate; PYR, pyruvate; 6PGLN, 6-phosphoglucono-δ-lactone; 6PGNT, 6-phophogluconate; Ru5P, ribulose-5-phosphate; R5P, ribose-5-phosphate; Xu5P, xylulose-5-phosphate; S7P, sedoheptulose-7-phosphate; E4P, erythrose-4-phosphate; Ac-CoA, acetyl coenzyme A; Ac-P, acetyl phosphate; Ac-AMP, acetyl-AMP; CIT, citrate; ICT, isocitrate; GOX, glyoxylate; α-KG, α-ketoglutarate; SUC-CoA, succinyl-coenzyme A, SUC, succinate; FUM, fumarate; MAL, malate; OXA, oxaloacetate.
